QTRT1 (queuine tRNA-ribosyltransferase 1)
Signalling relations curated in SPIKE. Organism: Homo sapiens.

Upstream: MYC activates (+) QTRT1 by transcription regulation. MYC putative target genes [Zeller 2006, PMID 17093053]
Interacts with: ARF6 (Y2H) [PMID 17145710]; COPS6 (IP) [PMID 16169070]; COXFA4L2 (Y2H) [PMID 16169070]; SETDB1 (IP) [PMID 16169070]; SH3GL3 (IP) [PMID 16169070, 16713569]; UNC119 (IP) [PMID 16169070]; COPS5 (Y2H) [PMID 18624398]; HLA-B (IP) [PMID 17353931]; ZBTB16 (IP) [PMID 16169070]; UBE2V2 (Y2H) [PMID 19549727]